Data on one enzyme class from the literature (BRENDA) (part 4 of 4)
Reaction: (S)-malate + NADP+ = oxaloacetate + NADPH + H+

Application:
- agriculture (changes in malate concentration and activity of NADP-dependent malate dehydrogenase are the effect of Botrytis cinerea infection of C3 or CAM-performing Mesembryanthemum crystallinum plants. Biotic stress applied on C3 plants leads to increase in malate concentration during the night and in consequence lead to increase in malate day/night fluctuations in infected leaves on the 2nd day post infection. It corresponds with induction of an additional isoform of NADP-dependent malate dehydrogenase, NADP-ME3. On the contrary, CAM-performing plants exhibit a decrease in malate concentration and a decay in its diurnal fluctuations as a reaction to Botrytis cinerea infection. This correlates with significant decrease in activities of NADP-dependent malate dehydrogenase isoforms); Mesembryanthemum crystallinum [Libik-Konieczny 2012]

Enzyme: EC 1.1.1.82: malate dehydrogenase (NADP+).
Names used:
- (S)-malate dehydrogenase; Aeropyrum pernix [Kawakami 2009]
- L-malate:NAD oxidoreductase; Bacillus subtilis, Aeropyrum pernix [Takahashi-Iniguez 2016]
- MDH; Aeropyrum pernix, Arabidopsis thaliana, Bacillus subtilis, Thermus thermophilus, Methanothermobacter thermautotrophicus, Pseudomonas putida, Methanocaldococcus jannaschii [Kawakami 2009, Heyno 2014, Takahashi-Iniguez 2016, Beeler 2014, Yokochi 2021]
- NADP+-dependent malate dehydrogenase; Bacillus subtilis, Thermus thermophilus, Methanothermobacter thermautotrophicus, Pseudomonas putida, Methanocaldococcus jannaschii, Aeropyrum pernix [Takahashi-Iniguez 2016]
- NADP-dependent malate dehydrogenase; Oryza sativa, Saccharum spontaneum, Sorghum arundinaceum, Sorghum bicolor, Themeda quadrivalvis, Chrysopogon zizanioides, Zea mays, Melinis repens, Oplismenus compositus, Setaria geminata, Paspalum paniculatum, Dichanthium aristatum, Megathyrsus maximus, Flaveria trinervia, Hyparrhenia rufa, Heteropogon contortus, Ischaemum koleostachys, Pogonatherum paniceum, Saccharum officinarum, Saccharum hybrid cultivar R570, Pisum sativum, Arabidopsis thaliana [Rondeau 2005, Anderson 2008, Heyno 2014, Beeler 2014]
- NADP-malate dehydrogenase; Chlamydomonas reinhardtii, Arabidopsis thaliana, Zea mays [Lemaire 2005, Heyno 2014, Yokochi 2021, Kandoi 2018]
- NADP-MDH; Oryza sativa, Saccharum spontaneum, Sorghum arundinaceum, Themeda quadrivalvis, Chrysopogon zizanioides, Zea mays, Melinis repens, Oplismenus compositus, Setaria geminata, Paspalum paniculatum, Dichanthium aristatum, Megathyrsus maximus, Flaveria trinervia, Hyparrhenia rufa, Heteropogon contortus, Ischaemum koleostachys, Pogonatherum paniceum, Saccharum officinarum, Saccharum hybrid cultivar R570, Arabidopsis thaliana, Capsella bursa-pastoris, Cochlearia officinalis, Capsella rubella, Arabidopsis lyrata subsp. petraea, Lepidium densiflorum, Lepidium latifolium [Rondeau 2005, Zhang 2007, Hameister 2007, Heyno 2014, Beeler 2014, Kandoi 2018]
- NADP-MDH1; Sorghum bicolor [Rondeau 2005]
- NADP-MDH2; Sorghum bicolor [Rondeau 2005]
- NADPH-MDH; Chlamydomonas reinhardtii [Lemaire 2005]

References:
[Rondeau 2005] Rondeau, P.; Rouch, C.; Besnard, G. NADP-malate dehydrogenase gene evolution in Andropogoneae (Poaceae): gene duplication followed by sub-functionalization (2005), Ann. Bot., 96, 1307-1314.
[Lemaire 2005] Lemaire, S.D.; Quesada, A.; Merchan, F.; Corral, J.M.; Igeno, M.I.; Keryer, E.; Issakidis-Bourguet, E.; Hirasawa, M.; Knaff, D.B.; Miginiac-Maslow, M. NADP-malate dehydrogenase from unicellular green alga Chlamydomonas reinhardtii. A first step toward redox regulation? (2005), Plant Physiol., 137, 514-521.
[Zhang 2007] Zhang, C.; Chen, L.; Shi, D.; Chen, G.; Lu, C.; Wang, P.; Wang, J.; Chu, H.; Zhou, Q.; Zuo, M.; Sun, L. Characteristics of ribulose-1,5-bisphosphate carboxylase and C4 pathway key enzymes in flag leaves of a super-high-yield hybrid rice and its parents during the reproductive stage (2007), S. Afr. J. Bot., 73, 22-28.
[Hameister 2007] Hameister, S.; Becker, B.; Holtgrefe, S.; Strodtkoetter, I.; Linke, V.; Backhausen, J.E.; Scheibe, R. Transcriptional regulation of NADP-dependent malate dehydrogenase: comparative genetics and identification of DNA-binding proteins (2007), J. Mol. Evol., 65, 437-455.
[Anderson 2008] Anderson, L.E.; Fadowole, D.; Reyes, B.A.; Carol, A.A. Distribution of thioredoxins f and m with respect to seven light-activated enzymes and three redox-insensitive proteins in pea leaf chloroplasts (2008), Plant Sci., 174, 432-445.
[Kawakami 2009] Kawakami, R.; Sakuraba, H.; Goda, S.; Tsuge, H.; Ohshima, T. Refolding, characterization and crystal structure of (S)-malate dehydrogenase from the hyperthermophilic archaeon Aeropyrum pernix (2009), Biochim. Biophys. Acta, 1794, 1496-1504.
[Libik-Konieczny 2012] Libik-Konieczny, M.; Surowka, E.; Nosek, M.; Goraj, S.; Miszalski, Z. Pathogen-induced changes in malate content and NADP-dependent malic enzyme activity in C3 or CAM performing Mesembryanthemum crystallinum L. plants (2012), Acta Physiol. Plant., 34, 1471-1477.
[Heyno 2014] Heyno, E.; Innocenti, G.; Lemaire, S.D.; Issakidis-Bourguet, E.; Krieger-Liszkay, A. Putative role of the malate valve enzyme NADP-malate dehydrogenase in H2O2 signalling in Arabidopsis (2014), Philos. Trans. R. Soc. Lond. B Biol. Sci., 369, 20130228.
[Takahashi-Iniguez 2016] Takahashi-Iniguez, T.; Aburto-Rodriguez, N.; Vilchis-Gonzalez, A.; Flores, M. Function, kinetic properties, crystallization, and regulation of microbial malate dehydrogenase (2016), J. Zhejiang Univ. Sci. B, 17, 247-261.
[Beeler 2014] Beeler, S.; Liu, H.C.; Stadler, M.; Schreier, T.; Eicke, S.; Lue, W.L.; Truernit, E.; Zeeman, S.C.; Chen, J.; Koetting, O. Plastidial NAD-dependent malate dehydrogenase is critical for embryo development and heterotrophic metabolism in Arabidopsis (2014), Plant Physiol., 164, 1175-1190.
[Yokochi 2021] Yokochi, Y.; Yoshida, K.; Hahn, F.; Miyagi, A.; Wakabayashi, K.I.; Kawai-Yamada, M.; Weber, A.P.M.; Hisabori, T. Redox regulation of NADP-malate dehydrogenase is vital for land plants under fluctuating light environment (2021), Proc. Natl. Acad. Sci. USA, 118, e2016903118 .
[Kandoi 2018] Kandoi, D.; Mohanty, S.; Tripathy, B.C. Overexpression of plastidic maize NADP-malate dehydrogenase (ZmNADP-MDH) in Arabidopsis thaliana confers tolerance to salt stress (2018), Protoplasma, 255, 547-563 .